# The Type VII or ESX Protein Secretion System (T7SS) Family (TC 3.A.24)

Transporter Classification Database family. Class 3: Primary Active Transporters; subclass 3.A: P-P-bond-hydrolysis-driven transporters. Superfamily: AAA-ATPase Superfamily.

Mycobacteria possess several related protein secretion systems often referred to as Type VII Secretion Systems (T7SS) that may be distantly related to Type IV secretion systems (T4SS; TC# 3.A.7) (Bitter et al. 2009aBitter et al. 2009b). Virulent Mycobacterium tuberculosis (Mtb) possesses several regions of genetic virulence that are lacking in avirulent M. bovis BCG. One of these regions of difference, RD1, is present in all virulent strains and lacking in all avirulent strains tested. Deletion of this 9.5 kb region from Mtb yields attenuation of virulence, and this mutant can be complemented with the cloned region. This system is called the early secreted antigen 6 kilodaltons (ESAT-6) secretion system 1 (ESX1) or secretion in mycobacteria (Snm), and it delivers virulence factors into host macrophages during infection. Four proteins have been shown to be secreted via this system: ESAT-6, CFP-10, Rv3483c (MM1553 in M. marinum) and Rv3881c (Mb3881c in M. marinum) (Xu et al. 2007). Two characteristics unify all esx loci; first, the secretion of small (~100 aas) proteins with a conserved Trp-X-Gly (WXG) motif which contibutes to the formation of a helix-turn-hexix structure in the center of the protein, and second, the presence of a gene that encode a TM protein of the FtsK/SpoIIIE ATPase family (Gröschel et al. 2016). A phylogenetic tree of the various ESX components/systems has been published (Gröschel et al. 2016).

There are ten ORFs in RD1:

(1) Rv3870: an ATP-dependent chaperone (747 aas; 3 putative TMSs in N-terminal region) (Includes a region (467-702 aas) homologous to SpoIIIE of B. subtilis in the 5-DNA-T family) (TC #3.A.12)

(2) Rv3871: an integral membrane protein (591 aas; 2 or 3 putative TMS in C-terminal region) may form a functional complex with Rv3870 (slight sequence similarity to a region of SpoIIIE)

(3) Rv3872: a PE repetitive protein (111 aas)

(4) Rv3873: a PPE repetitive protein (368 aas)

(5) Rv3874(cfp-10): a 10 kDa cultured protein (100 aas)

(6) Rv3875(esat-6): a 6 kDa cultured protein (100 aas) that forms a tight 1:1 complex with Rv3874, a potent T-cell antigen; Rv3874 and Rv3875 are homologous

(7) Rv3876: a protein with a proline- + alanine-rich N-terminus and a C-terminal region homologous to a P. aeruginosa flagellar biosynthesis protein with a Walker A motif (666 aas)

(8) Rv3877: an integral membrane protein (511 aas; 11 putative TMSs)

(9) Rv3878 and 3879: nonessential for virulence.

(10) Rv3860, an essential component of the ESX-1 secretion system (Luthra et al. 2008).

CFP-10 and ESAT-6 are secreted via the RD1 system and may be part of it. Because Rv3870 and 3876 have motifs suggesting they are ATPases, the system may be ATP-dependent, but this has not been demonstrated. Deletion of any of the following genes blocks virulence and secretion: Rv3870, 71, 74, 75 and 76. The (CFP-10)(ESAT-6) dimer is stable, but the exported monomers may not be.

The ESX-1 system (ESAT-6 system-1) is required for controlling host-cell response to infection (Guinn et al. 2004Hsu et al. 2003Stanley et al. 2003). ESX-1 is encoded by genes in the RD1 (region of difference 1) locus of the genome that is missing in the M. bovis Bacille Calmette-Guérin vaccine strain (Behr et al. 1999Mahairas et al. 1996). This system includes a multitransmembrane protein, Rv3877 (Snm4), and two putative SpoIIIE/FtsK adenosine triphosphatase (ATPase) family members, Rv3870 (Snm 1) and Rv3871 (Snm2). These three proteins are required for secretion of two virulence factors, ESAT-6 and CFP-10 (Stanley et al., 2003). ESAT-6 (product of the esxA gene) and CFP-10 (product of the esxB gene) interact to form a 1:1 dimer (Renshaw et al. 2002), and the stability of these proteins is interdependent in vivo. CFP-10, but not ESAT-6, interacts with the C-terminal domain of Rv3871, a cytosolic component of the ESX-1 system (Stanley et al., 2003). Although the secretion of ESAT-6 and CFP-10 is critical for M. tuberculosis virulence, the molecular mechanisms of ESX-1 substrate selection and secretion are unclear. The targetting sequence in CFP-10 is at its C-terminus (Champion et al. 2006).

RD1 appears to play a role in a novel type of DNA transfer (conjugation) in Mycobacterium smegmatis. DNA transfer requires prolonged cell-cell contact and occurs only from donors to recipients. There are multiple transfer initiations from a donor chromosome and, as a result, the inheritance of any gene is location-independent (Wang et al. 2005). Transfer is not contiguous; instead, multiple non-linked segments of DNA can be inherited in a recipient. However, with appropriate selection, segments of DNA at least 266 kb in length can be transferred. In contrast to Hfr transfer, transconjugants can become donors, suggesting that the recipient chromosome contains multiple cis-acting sequences required for transfer but lacks the trans-acting transfer functions. The mechanistic details of how RD1 plays a role in conjugation is not known and could be indirect (Wang et al. 2005). However, gene transfer from M. smegmatis to mammalian cells has also been demonstrated, possible via the same 'conjugation' system (Mo et al. 2007).

Two characteristics unify all esx loci across the different phyla. First, the presence of genes that encode small secreted proteins of approximately 100 aas that have a conserved Trp-X-Gly (WXG) motif that contributes to the formation of helix–turn–helix structures in the centres of these polypeptides; and, second, the presence of genes that encode transmembrane proteins of the FtsK–SpoIIIE-like ATPase family. The best characterized proteins that contain the WXG motif are EsxA of M. tuberculosis and its adjacently encoded hetero-dimerization partner EsxB (also known as CFP10). Apart from these core characteristics, ESX systems are quite diverse (Gröschel et al. 2016).

An ESX/Type VII secretion system in the plant pathogen, Streptomyces scabies, is required for normal sporulation development but not for virulence (Fyans et al. 2012). This system may export two sequence related proteins, EsxA and EsxB. ESX-1 is present in the avirulent species, Mycobacterium smegmatis, where it is involved in conjugation (Coros et al. 2008). ESX-1 uses the ESX-1-specific chaparone protein, EspG to interact with the secreted PE/PPE complex, while a homologous EspG specific for ESX-5 functions with the PE/PPE complex secreted by ESX-5. Thus, EspG proteins may be system-specific chaparones for T7SSs (Daleke et al. 2012).

Rv3869, Rv3870 and Rv3877, exhibit 1, 3 and 11 predicted TMSs, respectively. Together with Rv3871, a cytosolic component of the ESX-1 system, these proteins form the ESX-1 secretory complex, with protein export driven by ATP hydrolysis. A C-terminal signal sequence allows the unstructured C-terminus of CFP-10 to be recognized by Rv3871 that itself interacts with the membrane protein Rv3870. Point mutation in this signal sequence abolish binding of CFP-10 to Rv3871 and prevented secretion of ESAT-6 and CFP-10. As Rv3870 and Rv3871 both show similarity to proteins of the FtsK-SpoIIIE ATPase family, these proteins might perform an essential part of the work necessary to secrete ESX-1 substrates. This mechanism resembles type IV secretion system in Gram-negative bacteria, where a membrane-bound SpoIIIE/FtsK-like ATPase recognizes an unstructured C-terminal sequence and directs the secreted substrate to the cytoplasmic membrane (Simeone et al. 2009).

The M. tuberculosis rv3616c-rv3614c gene cluster is involved in the regulation of ESAT-6 secretion. This cluster is regulated at the expression level byPhoR/P and EspR (Simeone et al. 2009).

The ESX-3 cluster is controlled by the iron-dependent regulator IdeR and the zinc uptake regulator Zur (previously named FurB). This suggests that ESX-3 might be involved in fundamental biological processes such as metal ion homeostasis, consistent with the essentiality of ESX-3 for in vitro growth of M. tuberculosis and the conservation of orthologous ESX-3 systems in a wide range of mycobacterial species (Simeone et al. 2009).

Mycobacterial genomes contain two unique gene families, the so-called PE and PPE gene families, which are highly expanded in the pathogenic members of this genus. One of the PPE proteins, PPE41, is secreted by pathogenic mycobacteria. As PPE41 lacks a signal sequence, a dedicated secretion system must be involved. A gene was identified in Mycobacterium marinum that showed strongly reduced PPE41 secretion (Abdallah et al. 2006). It was located in a gene cluster whose predicted proteins encode components of an ESAT-6-like secretion system. This cluster, designated ESX-5, is conserved in various pathogenic mycobacteria, but not in the saprophytic species Mycobacterium smegmatis. Different regions of this cluster were introduced in M. smegmatis, and only introduction of the complete ESX-5 locus resulted in efficient secretion of heterologously expressed PPE41. This PPE secretion system is also involved in the virulence of pathogenic mycobacteria, as the ESX-5 mutant of M. marinum was affected in spreading to uninfected macrophages (Abdallah et al., 2006). Homologues are found in various Actinobacteria.

Gray et al. 2016 showed that the ESX secretion-system family member ESX-4 is essential for conjugal recipient activity in Mycobacterium smegmatis. Transcription of esx4 genes in the recipient requires coculture with a donor strain and a functional ESX-1 apparatus in the recipient. Conversely, mutation of the donor ESX-1 apparatus amplifies the esx4 transcriptional response in the recipient. The effect of ESX-1 on esx4 transcription correlates with conjugal DNA transfer efficiencies. The data show that intercellular communication via ESX-1 controls the expression of its evolutionary progenitor, ESX-4, to promote conjugation between mycobacteria (Gray et al. 2016).

Specialized protein transport systems, type VII secretion systems (T7SSs)-are central to the virulence of Mycobacterium tuberculosis, and they are also crucial for nutrient and metabolite transport across the mycobacterial cell envelope. Bunduc et al. 2021 presented the structure of an intact T7SS inner-membrane complex of M. tuberculosis. They showed how the 2.32-MDa ESX-5 assembly, which contains 165 TMSs, is restructured and stabilized as a trimer of dimers by the MycP5 protease. A trimer of MycP5 caps a central periplasmic dome-like chamber that is formed by three EccB5 dimers, with the proteolytic sites of MycP5 facing the cavity. This chamber may be part of a central secretion and processing conduit. Complexes without MycP5 show disruption of the EccB5 periplasmic assembly and increased flexibility, which highlights the importance of MycP5 for complex integrity. Beneath the EccB5-MycP5 chamber, dimers of the EccC5 ATPase assemble into three bundles of four transmembrane helices each, which together seal the potential central secretion channel. Individual cytoplasmic EccC5 domains adopt two distinctive conformations that probably reflect different secretion states. This suggests a previously undescribed mechanism of protein transport (Bunduc et al. 2021).

Transport reactions catalyzed by the RD1 complex include:

CFP-10in + ESAT-6in → (CFP-10)(ESAT-6)out.